Automatic matches of the figure's words to Homo sapiens gene names (unchecked): XIST, CASC9, AKT3, ERBB2, VHL, MTOR, ADAM9, SNHG3, HK2, CXCL16, FGF2, CTNNB1, CCND1, FOXN3, CDH2, SCAI, PTCSC3

Caption: Schematic overview of ncRNA involvement in thyroid cancer-related signaling pathways. Key components of the PI3K/Akt/mTOR pathway, such as AKT3, ERBB2 and VHL, are regulated by different miRNAs and lncRNAs in thyroid cancer. The metabolism of glucose is regulated by miR-143 and miR-125-5p. Well-known cancer-related pathways, NFκB and Wnt, are tightly regulated by miRNAs and lncRNAs in thyroid cancer. Dysregulation of these miRNAs and lncRNAs in various types of thyroid cancer eventually results in the induction of proliferation, migration and invasion, while apoptosis is suppressed. Note: Pink represents direct targets of miRNAs, green represents direct miRNA targets of lncRNAs and blue represents the indirect target of miRNA or lncRNAs.
Paper: Non-Coding RNAs: Uncharted Mediators of Thyroid Cancer Pathogenesis. Hossein Tabatabaeian, et al. Cancers (Basel). 2020 Nov;12(11):3264. PMC7694276, Figure 2
Pathway figure: NcRNA involvement in thyroid cancer-related signaling pathways
